Reaction: (6R)-10-formyltetrahydrofolate (MNXM1102376) + ATP (MNXM3) + 2 H2O (WATER) = (6S)-5-methyl-5,6,7,8-tetrahydrofolate (MNXM1363963) + H(+) (MNXM1) + ADP (MNXM40333) + O2 (MNXM735438) + phosphate (MNXM9)
Mass and charge balanced.
Compounds:
- (6R)-10-formyltetrahydrofolate (MNXM1102376; chebi:195366), C20H21N7O7, charge -2, SMILES NC1=NC2=C(N[C@@H](CN(C=O)C3=CC=C(C(=O)N[C@@H](CCC(=O)[O-])C(=O)[O-])C=C3)CN2)C(=O)N1
- ATP (MNXM3; chebi:30616), C10H12N5O13P3, charge -4, SMILES NC1=NC=NC2=C1N=CN2[C@@H]1O[C@H](COP(=O)([O-])OP(=O)([O-])OP(=O)([O-])[O-])[C@@H](O)[C@H]1O
- H2O (WATER; mnx:WATER), H2O, charge 0, SMILES [H]O[H]
- (6S)-5-methyl-5,6,7,8-tetrahydrofolate (MNXM1363963; chebi:18608), C20H23N7O6, charge -2, SMILES CN1C2=C(N=C(N)NC2=O)NC[C@@H]1CNC1=CC=C(C(=O)N[C@@H](CCC(=O)[O-])C(=O)[O-])C=C1
- H(+) (MNXM1; mnx:PROTON), H, charge 1, SMILES [H+]
- ADP (MNXM40333; chebi:456216), C10H12N5O10P2, charge -3, SMILES NC1=NC=NC2=C1N=CN2[C@@H]1O[C@H](COP(=O)([O-])OP(=O)([O-])[O-])[C@@H](O)[C@H]1O
- O2 (MNXM735438; chebi:15379), O2, charge 0, SMILES O=O
- phosphate (MNXM9; chebi:43474), HO4P, charge -2, SMILES [H]OP(=O)([O-])[O-]

The same reaction in each source database:
- ModelSEED: 2 H2O + ATP + 10-Formyltetrahydrofolate = O2 + ADP + Phosphate + H+ + 5-Methyltetrahydrofolate

Names: 5-formyltetrahydrofolate cyclo-ligase; U90; U91

Source identifiers: ModelSEED rxn13150, ModelSEED rxn39067
MetaNetX MNXR137388
